# UBE2L3
Organism: Homo sapiens

Complexes listed under this subunit:
1. UBE2L3, RNF31 [PDB; PDB:7v8f]
2. UBE2L3, UBE3A x3 [PDB; PDB:1c4z]